Intracellular Staphylococcus aureus persisters upon antibiotic exposure
Intracellular Staphylococcus aureus persisters upon antibiotic exposure. Frédéric Peyrusson, et al. Nat Commun. 2020;11:2200. PMC7198484, F4

a Intrabacterial ATP concentration in intracellular persisters (exposed to 50× MIC oxacillin for 24 h) and control samples (extracellular bacteria mixed with J774 cells lysate). Appropriate controls were performed to ensure the absence of contamination by eukaryotic ATP. Data are means ± SEM of three independent experiments. Statistical significance was determined by two-tailed Student’s t-test. ns non-statistically significant. b Schematic pathway of genes related to central carbon metabolism, annotated according to KEGG orthology and Genbank database and their log2 Fold Change expression levels. c MA-plot of genes related to amino acid metabolism within the stringent response stimulon (Supplementary Fig. ). The graph displays the log2 Fold Change expression as a function of log2 Base Mean (mean expression signal across all samples). Genes prominently activated after amino acid depletion are pointed. The dotted line indicates the basal expression level in control samples. Statistical significance is based on adjusted P-value. d Quantitative real-time PCR of transcripts of genes related to amino acid synthesis in intracellular persisters exposed to 50x MIC oxacillin for the indicated periods. Data are means ± SEM of three independent experiments. a, d Source data are provided as a Source Data file.

Automatic matches of the figure's words to Homo sapiens gene names (unchecked): LDHD, THRB, PROC, THRA, PDHB, CS, SDHB
